Reaction: cyanide (MNXM1107738) + 3-phenoxybenzaldehyde (MNXM164269) + H(+) (MNXM1) + 2,2,3,3-tetramethylcyclopropanecarboxylic acid (MNXM34330) = fenpropathrin (MNXM53243) + H2O (WATER)
Mass and charge balanced.
Compounds:
- cyanide (MNXM1107738; chebi:17514), CN, charge -1, SMILES [C-]#N
- 3-phenoxybenzaldehyde (MNXM164269; envipathM:d817c31c-d879-44c8-913d-2963d42f8203/compound/d94ed552-9090-4e9b-ae65-96a9f3b542a8), C13H10O2, charge 0, SMILES O=CC1=CC=CC(OC2=CC=CC=C2)=C1
- H(+) (MNXM1; mnx:PROTON), H, charge 1, SMILES [H+]
- 2,2,3,3-tetramethylcyclopropanecarboxylic acid (MNXM34330; chebi:39355), C8H14O2, charge 0, SMILES CC1(C)C(C(=O)O)C1(C)C
- fenpropathrin (MNXM53243; chebi:39353), C22H23NO3, charge 0, SMILES CC1(C)C(C(=O)OC(C#N)C2=CC(OC3=CC=CC=C3)=CC=C2)C1(C)C
- H2O (WATER; mnx:WATER), H2O, charge 0, SMILES [H]O[H]

The same reaction in each source database:
- SABIO-RK: H2O + Fenpropathrin = Cyanide + 3-Phenoxybenzaldehyde + 2,2,3,3-Tetramethylcyclopropanecarboxylate

Names: pyrethroid hydrolase
EC numbers: 3.1.1.88 (pyrethroid hydrolase)
Source identifiers: SABIO-RK 14122
MetaNetX MNXR172029
